# GTF2E1 (general transcription factor IIE subunit 1)

Organism: Homo sapiens
Source: CollecTRI2
Regulator class: candidate transcription cofactor
Content: signed links from curated resources and from text mining of abstracts (ExTRI2); counts in brackets are statements of an increase or a decrease

Activated targets (2):
- HBB (hemoglobin subunit beta): ExTRI2; PMID 2762317
- TMLHE (trimethyllysine hydroxylase, epsilon): ExTRI2; PMID 27730239

Repressed targets (3):
- CCNH (cyclin H): ExTRI2; PMID 24885447
- MNAT1 (MNAT1 component of CDK activating kinase): ExTRI2; PMID 24885447
- CDK7 (cyclin dependent kinase 7): ExTRI2; PMID 24885447

Targets with no sign in the literature, given a positive sign by the database's default rules (3):
- ALPP (alkaline phosphatase, placental): ExTRI2; PMID 31389965
- SGCB (sarcoglycan beta): ExTRI2; PMID 37884069
- FTO (FTO alpha-ketoglutarate dependent dioxygenase): ExTRI2; PMID 22435707
